Diaphanous
Organism: Homo sapiens
Source: UniProt family, subfamily

Members (3):
1. DIAPH1, DIAPH2, DIAPH3